Target: COL9A3
Organism: Homo sapiens
Identifier: Q14050
Protein name: Collagen alpha-3(IX) chain

Regulation collected from pathway and interaction resources:
CREB1 (Cyclic AMP-responsive element-binding protein 1) activates COL9A3 [SPIKE; PMID 20864035]
IRX1 (Iroquois-class homeodomain protein IRX-1) represses transcription of COL9A3 [GOA, SIGNOR; PMID 20440264]
Binding partners, no direction known: COL2A1 [HPRD, SPIKE; PMID 11724554, 16189514]

Intercellular roles and location: ecm, extracellular, intracellular, secreted